Regulation of cellular response to insulin stimulus by ubiquitin ligase-substrate adaptor KBTBD2. (Human)
GO-CAM causal activity model. Organism: Homo sapiens.

Activities in causal order:
1. ubiquitin ligase complex scaffold activity, enabled by CUL3 [PMID 27708159]
   occurs in: cytoplasm (part of adipocyte) [PMID 27708159]
   part of: protein K48-linked ubiquitination (part of regulation of cellular response to insulin stimulus) [PMID 27708159]
   directly positively regulates (+) step 2 (KBTBD2 ubiquitin-like ligase-substrate adaptor activity) [PMID 27708159]
2. ubiquitin-like ligase-substrate adaptor activity, enabled by KBTBD2 [PMID 27708159]
   input: PIK3R1 [PMID 27708159]
   occurs in: cytoplasm (part of adipocyte) [PMID 27708159]
   part of: protein K48-linked ubiquitination (part of regulation of cellular response to insulin stimulus) [PMID 27708159]
   provides input for step 3 (RBX1 ubiquitin protein ligase activity) [PMID 27708159]
3. ubiquitin protein ligase activity, enabled by RBX1 [PMID 22405651]
   input: PIK3R1 [PMID 27708159]
   occurs in: cytoplasm (part of adipocyte) [PMID 27708159]
   part of: protein K48-linked ubiquitination (part of regulation of cellular response to insulin stimulus) [PMID 27708159]
   directly negatively regulates (-) step 4 (PIK3R1 phosphatidylinositol 3-kinase regulator activity) [PMID 22405651]
4. phosphatidylinositol 3-kinase regulator activity, enabled by PIK3R1 [PMID 27708159]
   occurs in: cytoplasm (part of adipocyte) [PMID 20348923]
   part of: cellular response to insulin stimulus [PMID 27708159]

Gene products: CUL3, KBTBD2, PIK3R1, RBX1